A biosynthetic gene cluster
Organism: Streptomyces venezuelae (NCBI taxon 54571)
Biosynthetic class: saccharide, hybrid/tailoring
Locus: LN881739.1, positions 3435693-3490031. Evidence linking the locus to the compound: Knock-out studies [doi:10.1073/pnas.95.21.12111]
Annotation: completeness complete, quality questionable.

Genes, in cluster order
desVIII (AAC68676.1; 402 aa, + strand): putative tautomerase. predicted role: biosynthetic, additional; domains p450
desVII (AAC68677.1; 426 aa, + strand): glycosyl transferase. predicted role: biosynthetic, additional; domains MGT
desVI (AAC68678.1; 237 aa, + strand): N,N-dimethyltransferase. predicted role: biosynthetic, additional
desR (AAC68679.1; 809 aa, + strand): beta-glucosidase
desV (AAC68680.1; 379 aa, - strand): transaminase. predicted role: biosynthetic, additional; domain order Aminotran_1_2
desIV (AAC68681.1; 337 aa, - strand): TDP-glucose-4,6-dehydratase. predicted role: biosynthetic, additional; domain order NAD_binding_4
desIII (AAC68682.1; 292 aa, - strand): alpha-D-glucose-1-phosphate thymidylyltransferase. predicted role: biosynthetic, additional; domains NTP_transf_3
desII (AAC68683.1; 485 aa, - strand): putative reductase
desI (AAC68684.1; 415 aa, - strand): 4-dehydrase. predicted role: biosynthetic, additional; domain order Aminotran_1_2

References: doi:10.1073/pnas.95.21.12111, doi:10.1021/np010146r, doi:10.1021/ja01605a026

This cluster makes methymycin, neomethymycin, novamethymycin (MIBiG BGC0000898).

Compounds
methymycin: C25H43NO7, 469.3040 Da; SMILES CC[C@@H]1[C@@](/C=C/C(=O)[C@@H](C[C@@H]([C@@H]([C@H](C(=O)O1)C)O[C@H]2[C@@H]([C@H](C[C@H](O2)C)N(C)C)O)C)C)(C)O; structure evidence: NMR (1H and 13C) [doi:10.1021/np010146r, doi:10.1021/ja01605a026]; database ids pubchem:5282034, npatlas:NPA01238
neomethymycin: C25H43NO7, 469.3040 Da; SMILES C[C@H]1C[C@H](C(=O)/C=C/[C@H]([C@H](OC(=O)[C@@H]([C@H]1O[C@H]2[C@@H]([C@H](C[C@H](O2)C)N(C)C)O)C)[C@@H](C)O)C)C; structure evidence: NMR (1H and 13C) [doi:10.1021/np010146r]
novamethymycin: C25H43NO8, 485.2989 Da; SMILES C[C@H]1C[C@H](C(=O)/C=C/[C@]([C@H](OC(=O)[C@@H]([C@H]1O[C@H]2[C@@H]([C@H](C[C@H](O2)C)N(C)C)O)C)[C@@H](C)O)(C)O)C; structure evidence: NMR ((1H, 13C, COSY, HMQC, HMBC)) [doi:10.1021/np010146r]; Mass spectrometry (HRFABMS) [doi:10.1021/np010146r]; Other (IR spectroscopy) [doi:10.1021/np010146r]